Bradanicline (USAN/INN)
KEGG drug D10613

Properties
  Formula: C22H23N3O2
  Exact mass: 361.1790
  Mol weight: 361.44

Efficacy
  Dementia therapeutic agent, Nicotinic acetylcholine receptor agonist

Targets
  CHRNA7

Pathways of the targets
  Neuroactive ligand-receptor interaction (hsa04080)
  Cholinergic synapse (hsa04725)
  Nicotine addiction (hsa05033)

Classification
  Target-based classification of drugs > Ion channels > Ligand-gated ion channels > Acetylcholine (nicotinic) > CHRNA7

Comment
  Cognitive and memory enhancement
  Chemical structure group: DG01849

Cross-references
  CAS: 639489-84-2
  PubChem: 254741574
